CCDC68 (Homo sapiens): relations recorded in Comparative Toxicogenomics Database
Pathway Commons computed the links between genes from records about chemicals. Many just mean that two genes share a chemical or a treatment in the cited papers.

CCDC68 has its expression controlled by NOG [PMID 27188386].
CCDC68 is affected by (-)-demecolcine [PMID 23649840]; 17beta-estradiol [PMID 31614463]; 2,3,7,8-tetrachlorodibenzodioxine [PMID 21632981]; Arsenic [PMID 21291286, 24525453]; CGP 52608 [PMID 28238834]; Licochalcone B [PMID 33647349]; N(alpha)-methyl-L-tryptophan [PMID 31054353]; acrolein [PMID 32699268]; aflatoxin B1 [PMID 20106945, 21632981, 27153756, 30157460]; alpha-pinene [PMID 32699268]; benzo[a]pyrene [PMID 19770486, 20106945, 21632981]; benzo[a]pyrene diol epoxide I [PMID 20382639]; benzo[e]pyrene [PMID 30157460]; cisplatin [PMID 27392435]; copper(II) sulfate [PMID 19549813]; crocidolite asbestos [PMID 18687144]; cyclosporin A [PMID 20106945, 25562108]; dicrotophos [PMID 28302478]; dorsomorphin [PMID 27188386]; ethylparaben [PMID 37690743]; formaldehyde [PMID 23649840]; leflunomide [PMID 28988120]; methapyrilene [PMID 30157460]; nickel sulfate [PMID 22714537]; niclosamide [PMID 36318118].
CCDC68 is affected by ozone [PMID 32699268]; paracetamol [PMID 26690555, 29067470]; perfluorooctane-1-sulfonic acid [PMID 27153767]; phenylmercury acetate [PMID 26272509, 27188386]; poly(ethylene glycol) [PMID 24888373]; potassium chromate [PMID 22714537]; progesterone [PMID 21795739]; quercetin [PMID 21632981]; sodium arsenite [PMID 22714537, 29319823]; trichostatin A [PMID 24935251]; valproic acid [PMID 23179753, 24383497, 24935251, 26272509, 27188386, 28001369 and 1 more]; volatile organic compound [PMID 32699268].
CCDC68 is in a complex with RORA.